MNXR198522: 6-methoxy-2-octaprenyl-1,4-benzoquinone methyltransferase

Reaction: S-adenosyl-L-homocysteine + 2-methoxy-5-methyl-6-all-trans-octaprenyl-1,4-benzoquinone + H(+) = S-adenosyl-L-methionine + 6-methoxy-2-all-trans-octaprenyl-1,4-benzoquinone
Mass and charge balanced.
Compounds:
- S-adenosyl-L-homocysteine (MNXM1102167; chebi:57856), C14H20N6O5S, charge 0, SMILES NC1=NC=NC2=C1N=CN2[C@@H]1O[C@H](CSCC[C@H]([NH3+])C(=O)[O-])[C@@H](O)[C@H]1O
- 2-methoxy-5-methyl-6-all-trans-octaprenyl-1,4-benzoquinone (MNXM1372536; chebi:28636), C48H72O3, charge 0, SMILES COC1=CC(=O)C(C)=C(C/C=C(\C)CC/C=C(\C)CC/C=C(\C)CC/C=C(\C)CC/C=C(\C)CC/C=C(\C)CC/C=C(\C)CCC=C(C)C)C1=O
- H(+) (MNXM1; mnx:PROTON), H, charge 1, SMILES [H+]
- S-adenosyl-L-methionine (MNXM1363767; chebi:59789), C15H23N6O5S, charge 1, SMILES C[S+](CC[C@H]([NH3+])C(=O)[O-])C[C@H]1O[C@@H](N2C=NC3=C2N=CN=C3N)[C@H](O)[C@@H]1O
- 6-methoxy-2-all-trans-octaprenyl-1,4-benzoquinone (MNXM1903; chebi:28423), C47H70O3, charge 0, SMILES COC1=CC(=O)C=C(C/C=C(\C)CC/C=C(\C)CC/C=C(\C)CC/C=C(\C)CC/C=C(\C)CC/C=C(\C)CC/C=C(\C)CCC=C(C)C)C1=O
EC numbers: 2.1.1.163 (demethylmenaquinone methyltransferase); 2.1.1.201 (2-methoxy-6-polyprenyl-1,4-benzoquinol methylase)

The same reaction in each source database:
- MetaCyc RXN-14177 (6-methoxy-2-octaprenyl-1,4-benzoquinone methyltransferase; 2-octaprenyl-6-methoxy-1,4-benzoquinone methylase; 6-methoxy-2-octaprenyl-1,4-benzoquinone methylase): S-adenosyl-L-methionine + 6-methoxy-2-all-trans-octaprenyl-1,4-benzoquinone => 3-methyl-6-methoxy-2-octaprenyl-1,4-benzoquinone + S-adenosyl-L-homocysteine + H+
- Rhea 26462: 6-methoxy-2-all-trans-octaprenyl-1,4-benzoquinone + S-adenosyl-L-methionine = 2-methoxy-5-methyl-6-all-trans-octaprenyl-1,4-benzoquinone + S-adenosyl-L-homocysteine + H(+)
- ModelSEED rxn03397 (UDP-L-rhamnose:flavonol-3-O-D-glucoside L-rhamnosyltransferase; 2-octaprenyl-6-methoxy-benzoquinol methylase; R04990): S-Adenosyl-L-methionine + 2-Octaprenyl-6-methoxy-1,4-benzoquinone = S-Adenosyl-homocysteine + H+ + 2-Octaprenyl-3-methyl-6-methoxy-1,4-benzoquinone
